Dihydrolipoate (cpd01454) in ModelSEED biochemistry

formula C8H15O2S2, charge -1, mass 207.0; SMILES O=C([O-])CCCC[C@@H](S)CCS; InChIKey IZFHEQBZOYJLPK-SSDOTTSWSA-M

Synonyms: DHLP; Dihydrolipoic acid; Dihydrothioctic acid

KEGG C02147; MetaCyc CPD-296

Formed in:
- 5-Aminopentanoate + Lipoate <=> D-Proline + Dihydrolipoate (rxn02029, EC 1.21.4.1, 1.4.1.12)
Consumed in:
- D-Proline + Dihydrolipoate => 5-Aminopentanoate + (R)-Lipoic acid (rxn15368, EC 1.21.4.1)
- H+ + Dihydrolipoate + ribose-1-arsenate => Arsenite + (R)-Lipoic acid + RIBOSE (rxn24223)
- NAD + Dihydrolipoate <=> NADH + H+ + (R)-Lipoic acid (rxn28546, EC 1.8.1.-, 1.8.1.4)
- H+ + Dihydrolipoate + ribose-1-arsenate => Lipoate + Arsenite + Ribose (rxn30882)
- H+ + Dihydrolipoate + ribose-1-arsenate => Arsenite + (R)-Lipoic acid + beta-D-Ribofuranose (rxn37275)
- NADP + Dihydrolipoate <=> NADPH + H+ + (R)-Lipoic acid (rxn41602)
- H+ + Dihydrolipoate + ribose-1-arsenate => D-Ribose + Arsenite + (R)-Lipoic acid (rxn43590)